Drug: Tannic acid (JP19/USP)
KEGG drug D01959

[Properties]
- Formula: C76H52O46
- Exact mass: 1700.1730
- Mol weight: 1701.19

[Efficacy]
- Astringent

[Classification]
- Risk category of Japanese OTC drugs > Third-class OTC drugs > Inorganic and organic chemicals > Tannic acid
- Drugs listed in the Japanese Pharmacopoeia > Chemicals

[Comment]
- Same as: C13452
- Product (mixture): D04684<JP>

[Cross-references]
- CAS: 1401-55-4
- PubChem: 7849021
- ChEBI: 75211
- LigandBox: D01959
- J-GLOBAL: J203.735A
